One subsystem of Ankrah2021 - Genome scale metabolic model of Drosophila gut microbe Acetobacter tropicalis (BioModels MODEL2002040004), a genome-scale metabolic model of Acetobacter tropicalis: 3 reactions and 4 genes.

reaction | equation | compartment | EC | gene rule | PMID
L-methionine-S-oxide reductase | L-Methionine Sulfoxide + Reduced thioredoxin -> H2O + L-Methionine + Oxidized thioredoxin | cytoplasm | 1.8.4.11 | AtDm6_3052 and AtDm6_3656 | -
Methionine adenosyltransferase | ATP + H2O + L-Methionine -> S-Adenosyl-L-methionine + Phosphate + Diphosphate | cytoplasm | 2.5.1.6 | AtDm6_0059 | -
S-adenosylhomocysteine nucleosidase | S-Adenosyl-L-homocysteine + H2O -> Adenine + S-Ribosyl-L-homocysteine | cytoplasm | 3.2.2.9 | AtDm6_3574 | -

Subsystem: Methionine metabolism